Amn (MGI:MGI:1934943)
Organism: Mus musculus
Type: Gene Ontology causal activity model

Annotated activities:
- Amn acts causally upstream of or within renal protein absorption [PMID 15342463]
- Amn acts causally upstream of or within intracellular protein localization (occurs in endodermal cell; occurs in primitive endoderm; primary input Cubn) [PMID 15342463]
Other statements:
- Amn (located in apical part of cell (part of endodermal cell; part of primitive endoderm)) [PMID 15342463]
- intracellular protein localization (occurs in primitive endoderm) [PMID 15342463]